Globoside GalNAcGalGb3Cer
=========================

SwissLipids class SLM:000758310.
Synonyms: beta-D-GalNAc-(1->3)-alpha-D-Gal-(1->3)-alpha-D-Gal-(1->4)-beta-D-Gal-(1->4)-beta-D-Glc-(1<->1')-Cer
Parent class: Globoside
Formula: C36H60N2O28R2
SMILES: [C@@H]1([C@@H]([C@H]([C@@H]([C@H](O1)CO)O[C@H]2[C@@H]([C@H]([C@H]([C@H](O2)CO)O[C@@H]3[C@@H]([C@H]([C@H]([C@H](O3)CO)O)O[C@@H]4[C@@H]([C@H]([C@H]([C@H](O4)CO)O)O[C@H]5[C@@H]([C@H]([C@H]([C@H](O5)CO)O)O)NC(C)=O)O)O)O)O)O)O)OC[C@@H]([C@@H](*)O)NC(=O)*
ChEBI: CHEBI:140833
Subclasses: Globoside GalNAcGalGb3Cer (d18:0); Globoside GalNAcGalGb3Cer (d18:1(4E)); Globoside GalNAcGalGb3Cer (t18:0)